Curated chemical-gene interactions, Comparative Toxicogenomics Database
Organism: Homo sapiens

Interactions in context:
- the compound inhibits the reaction [GSTP1 protein results in increased metabolism of 1-chloro-2,4-dinitrobenzene-glutathione conjugate] (PMID 23769903)

Compound: estradiol 17 beta-cypionate (MeSH C007630)
